Reaction: a nascent peptidoglycan dimer (S. aureus) + di-trans,octa-cis-undecaprenyl diphosphate + H(+) = 2 MurNAc-L-Ala-D-isoglutaminyl-L-Lys-(N(6)-penta-Gly)-D-Ala-D-Ala-diphospho-di-trans,octa-cis-undecaprenyl-GlcNAc
Mass and charge balanced.
Compounds:
- a nascent peptidoglycan dimer (S. aureus) (MNXM10537; metacycM:CPD-12259), C153H250N28O53P2, charge -2, SMILES CC(=O)N[C@H]1[C@H](O[C@H]2[C@H](O[C@H](C)C(=O)N[C@@H](C)C(=O)N[C@H](CCC(=O)N[C@@H](CCCCNC(=O)CNC(=O)CNC(=O)CNC(=O)CNC(=O)C[NH3+])C(=O)N[C@H](C)C(=O)N[C@H](C)C(=O)[O-])C(N)=O)[C@@H](NC(C)=O)[C@@H](OP(=O)([O-])OP(=O)([O-])OC/C=C(/C)CC/C=C(/C)CC/C=C(/C)CC/C=C(/C)CC/C=C(/C)CC/C=C(/C)CC/C=C(/C)CC/C=C(/C)CC/C=C(\C)CC/C=C(\C)CCC=C(C)C)O[C@@H]2CO)O[C@H](CO)[C@@H](O[C@@H]2O[C@H](CO)[C@@H](O[C@@H]3O[C@H](CO)[C@@H](O)[C@H](O)[C@H]3NC(C)=O)[C@H](O[C@H](C)C(=O)N[C@@H](C)C(=O)N[C@H](CCC(=O)N[C@@H](CCCCNC(=O)CNC(=O)CNC(=O)CNC(=O)CNC(=O)C[NH3+])C(=O)N[C@H](C)C(=O)N[C@H](C)C(=O)[O-])C(N)=O)[C@H]2NC(C)=O)[C@@H]1O
- di-trans,octa-cis-undecaprenyl diphosphate (MNXM1364683; chebi:58405), C55H89O7P2, charge -3, SMILES CC(C)=CCC/C(C)=C/CC/C(C)=C/CC/C(C)=C\CC/C(C)=C\CC/C(C)=C\CC/C(C)=C\CC/C(C)=C\CC/C(C)=C\CC/C(C)=C\CC/C(C)=C\COP(=O)([O-])OP(=O)([O-])[O-]
- H(+) (MNXM1; mnx:PROTON), H, charge 1, SMILES [H+]
- MurNAc-L-Ala-D-isoglutaminyl-L-Lys-(N(6)-penta-Gly)-D-Ala-D-Ala-diphospho-di-trans,octa-cis-undecaprenyl-GlcNAc (MNXM1370669; chebi:62236), C104H170N14O30P2, charge -2, SMILES CC(=O)N[C@H]1[C@H](O[C@H]2[C@H](O[C@H](C)C(=O)N[C@@H](C)C(=O)N[C@H](CCC(=O)N[C@@H](CCCCNC(=O)CNC(=O)CNC(=O)CNC(=O)CNC(=O)C[NH3+])C(=O)N[C@H](C)C(=O)N[C@H](C)C(=O)[O-])C(N)=O)[C@@H](NC(C)=O)[C@@H](OP(=O)([O-])OP(=O)([O-])OC/C=C(/C)CC/C=C(/C)CC/C=C(/C)CC/C=C(/C)CC/C=C(/C)CC/C=C(/C)CC/C=C(/C)CC/C=C(/C)CC/C=C(\C)CC/C=C(\C)CCC=C(C)C)O[C@@H]2CO)O[C@H](CO)[C@@H](O)[C@@H]1O

The same reaction in each source database:
- MetaCyc: 2 Und-PP-[beta-D-GlcNAc-(1->4)]-MurNAc-L-Ala-gamma-D-iGln-(6-N-Gly5)-L-Lys-D-Ala-D-Ala => H+ + di-trans,octa-cis-undecaprenyl diphosphate + a nascent peptidoglycan dimer (S. aureus)
- ModelSEED: 2 GlcNAc-(1->4)-MurNAc(oyl-L-Ala-gamma-D-Glu-L-Lys-(Gly)5-D-Ala-D-Ala)-diphosphoundecaprenol = Bactoprenyl diphosphate + [N-acetylglucosamine-N-acetylmuramoyl-L-alanyl-D-glutamyl-L-lysyl-(Gly5)-D-alanyl-D-alanine]2 diphospho-undecaprenyl

Names: RXN-11291.c
EC numbers: 2.4.1.129 (Transferred entry: 2.4.99.28)
Source identifiers: MetaCyc RXN-11291, ModelSEED rxn21612
MetaNetX MNXR116835
